Automatic matches of the figure's words to Mus musculus gene names (unchecked): Entpd3, Gata3, Mp

Caption: Proposed model of the suppression of breast cancer metastasis via GATA3 by up-regulating ENTPD3. GATA binding protein 3 (GATA3) up-regulates ectonucleoside triphosphate diphosphohydrolase 3 (ENTPD3) by binding to the promoter of ENTPD3. If the ENTPD3 gene is wild type, GATA3-mediated ENTPD3 reduces eATP-induced Ca2+ influx and suppresses breast cancer metastasis by hydrolyzing eATP. Otherwise, GATA3 could not inhibit the metastasis of breast cancer by up-regulating the ENTPD3 pathway due to the loss of ATPase activity in ENTPD3 caused by a mutation.
Paper: GATA Binding Protein 3 Boosts Extracellular ATP Hydrolysis and Inhibits Metastasis of Breast Cancer by Up-regulating Ectonucleoside Triphosphate Diphosphohydrolase 3. Meifang Li, et al. Int J Biol Sci. 2019;15(12):2522-2537. PMC6854379, F8
Pathway figure: Proposed model of the suppression of breast cancer metastasis via GATA3 by up-regulating ENTPD3
